COG2: pathway-derived functional interactions
Reactome functional interaction network. Organism: Homo sapiens.

- COG2 is acted on by [activation] RAB33B, RAB43.
- COG2 is functionally linked, without direction, to [same complex, shared input] ANK1, ANK2, ANK3, ARCN1, ARFRP1, ARL1, BET1, BET1L, CD55, CD59, COPA, COPB1, COPB2, COPE, COPG1, COPG2, COPZ1, COPZ2, CUX1, FOLR1, GCC1, GCC2, GOLGA1, GOLGA2, GOLGA4, GOLGA5, GOLGB1, GOLIM4, GORASP1, GOSR1, GOSR2, INS, KDELR1, RAB1B, RAB30, RAB36, RAB39A, RAB41, RAB6A, RGP1, RIC1, SNAP29, SPTA1, SPTAN1, SPTB, SPTBN1, SPTBN2, SPTBN4, SPTBN5, STX16, STX5, STX6, SYS1, TMED10, TMED2, TMED3, TMED7, TMED9, TMEM115, TMF1, USO1, VAMP4, VPS45, VPS51, VPS52, VPS53, VPS54, VTI1A, YKT6.
- COG2 is functionally linked, without direction, to [same complex] COG1, COG3, COG4, COG5, COG6, COG7, COG8.
- COG2 is functionally linked, without direction, to [shared input] ACTR10, ACTR1A, CAPZA1, CAPZA2, CAPZA3, CAPZB, DCTN1, DCTN2, DCTN3, DCTN4, DCTN5, DCTN6, DYNC1H1, DYNC1I1, DYNC1I2, DYNC1LI1, DYNC1LI2, DYNLL1, DYNLL2.